# Glycine betaine-binding periplasmic protein (proX, b2679, UniProt P0AFM2)

Organism: Escherichia coli K-12 MG1655
Location: Periplasm
General function: Involved in transporter activity
Specific function: Member of a multicomponent binding-protein-dependent transport system (the proU transporter) which serves as the glycine betaine/L-proline transporter

## Reactions
L-Proline + Adenosine triphosphate + Water => L-Proline + Adenosine diphosphate + Phosphate + Hydrogen ion + ADP

## Metabolites
Adenosine triphosphate; ADP; Carnitine; Crotonobetaine; Hydrogen ion; L-Proline; Phosphate; Water

## Gene Ontology
Function: binding; transporter activity
Process: establishment of localization; transport

## References
PMID 3305496, PMID 9278503, PMID 2649479, PMID 16738553, PMID 14612446, PMID 9205837